Candidate Homo sapiens genes, from OCR of the figure and alias matching: PTCH1, SHH, HIP1, SMO, SUFU, APC

Caption: Genes involved in hedgehog, Wnt, TGF‐β, and p53 signaling pathways were differentially expressed during developmental BA. Hepatobiliary transcriptomes at four landmark stages during developmental BA (M0, M2, M5, and JV) were analyzed with KEGG pathway mapping. Genes up‐regulated are highlighted in red, whereas genes down‐regulated are highlighted in green. Genes showing both red and green are up‐regulated or down‐regulated at different developmental stages. Dashed lines represent intermediate signaling steps omitted in the diagram. Abbreviations: APC, adenomatous polyposis coli protein; BMP, bone morphogenetic protein; Dvl, disheveled; GSK‐3β, glycogen synthase kinase 3β; LEF, lymphoid enhancer binding factor; M0, larval stage; M2, metamorphic stage 2; M5, metamorphic stage 5; +p, phosphorylation; PTCH, patched; SHH, sonic hedgehog; SMO, smoothened; TCF, transcription factor.
Paper: TGF‐β Signaling Plays a Pivotal Role During Developmental Biliary Atresia in Sea Lamprey (Petromyzon marinus). Yu‐Wen Chung‐Davidson, et al. Hepatol Commun. 2020 Feb;4(2):219-234. PMC6996360, F3
Pathway figure: Genes involved in hedgehog, Wnt, TGF‐B, and p53 signaling pathways were differentially expressed during developmental BA
